Caption: The regulatory mechanism of α-ketoglutarate on M1 and M2 polarization. In M1 macrophages, α-ketoglutarate inhibits M1 polarization by enhancing PHD activity to suppress IKKβ activation and the NF-κB pathway and inhibiting HIF-1α and IL-1β expression mediated downstream of succinate in the TCA cycle. In M2 macrophages, α-ketoglutarate generated by glutaminolysis is a checkpoint that regulates M2 metabolic reprogramming and the participation of FAO and OXPHOS in M2 macrophages. Additionally, α-ketoglutarate promotes M2 activation through the α-ketoglutarate-Jmjd3 pathway by suppressing H3K27me3 and increasing the expression of M2-specific markers.
Paper: The Regulatory Role of α-Ketoglutarate Metabolism in Macrophages. Shaojuan Liu, et al. Mediators Inflamm. 2021;2021:5577577. PMC8024083, F2
Pathway figure: Regulatory mechanism of Alpha-ketoglutarate on M1 and M2 polarization
